ceramide phosphoethanolamine biosynthesis (MetaCyc pathway)

1 reaction in ModelSEED biochemistry, ordered through shared intermediates.

1. Ceramide + CDPethanolamine <=> CMP + H+ + Ceramide phosphoethanolamine
  CDP-ethanolamine:N-acylsphingosine ethanolaminephosphotransferase, rxn01092; EC 2.7.8.-

Classes: Sphingolipid Biosynthesis; Fatty Acid and Lipid Biosynthesis